# BORC complex
Organism: Drosophila melanogaster
Complex Portal accession: CPX-2760
Also called: BLOC-1 related complex

Lysosome associated multi-subunit protein complex that promotes lysosome positioning through coupling to the small GTPase Arl8. This initiates a chain of interactions that promotes the kinesin-dependent movement of lysosomes toward the plus ends of microtubules in the peripheral cytoplasm.

Gene Ontology: BORC complex (GO:0099078); lysosome localization (GO:0032418); organelle transport along microtubule (GO:0072384); cytoplasmic side of lysosomal membrane (GO:0098574)

Components:
- Blos1 (Biogenesis of lysosome-related organelles complex 1 subunit 1, UniProt A1Z9S1)
- BORCS7 (UniProt A1ZBV5)
- CG32590 (BLOC-1-related complex subunit 8 homolog, UniProt Q8IR45)
- Snapin (SNAPIN protein homolog, UniProt Q9VQF9)
- Blos2 (Biogenesis of lysosome-related organelles complex 1 subunit 2, UniProt Q9VTE0)
- CG10681 (KxDL motif-containing protein CG10681, UniProt Q9VTY4)
- BORCS5 (UniProt Q9VYT1)
- BORCS6 (UniProt Q9W0Q3)

Evidence: biological system reconstruction evidence based on inference from background scientific knowledge used in manual assertion (ECO:0005547)
References: PMID 30590083